256 reactions in ModelSEED biochemistry, ordered through shared intermediates.

1. NAD + CoA + Acetaldehyde <=> NADH + Acetyl-CoA + H+
  acetaldehyde:NAD+ oxidoreductase (CoA-acetylating), rxn00171; EC 1.2.1.10; dG'0 -4.9 +/- 0.6 kcal/mol (openTECR)
2. CoA + Benzoyl acetyl-CoA <=> Acetyl-CoA + Benzoyl-CoA
  R05506, rxn03796; EC 2.3.1.-, 2.3.1.16; dG'0 -7.4 +/- 0.4 kcal/mol (eQuilibrator)
3. 2 H2O + 2 ATP + Benzoyl-CoA + AH2 <=> 2 ADP + 2 Phosphate + Cyclohexa-1,5-dienecarbonyl-CoA + A
  cyclohexa-1,5-diene-1-carbonyl-CoA:ferredoxin oxidoreductase (aromatizing, ATP-forming), rxn06167; EC 1.3.7.8
4. H2O + Cyclohexa-1,5-dienecarbonyl-CoA <=> 6-Hydroxycyclohex-1-enecarbonyl-CoA
  Cyclohexa-1,5-dienecarbonyl-CoA hydro-lyase, rxn03876; EC 4.2.1.100; dG'0 -0.0 +/- 0.0 kcal/mol (openTECR)
5. NAD + 6-Hydroxycyclohex-1-enecarbonyl-CoA <=> NADH + H+ + 6-Ketoxycyclohex-1-ene-1-carboxyl-CoA
  R05581, rxn03863; EC 1.1.1.-, 1.1.1.368; dG'0 4.6 +/- 0.7 kcal/mol (eQuilibrator)
6. NADH + O2 + H+ + Methane => H2O + NAD + Methanol
  Methane,NADH:oxygen oxidoreductase (hydroxylating), rxn00843; EC 1.14.13.25
7. NAD + Phenylcarbinol <=> NADH + H+ + Benzaldehyde
  Aromatic alcohol:NAD+ oxidoreductase, rxn01293; EC 1.1.1.90; dG'0 2.4 +/- 1.1 kcal/mol (openTECR)
8. H2O + NAD + Benzaldehyde => NADH + 2 H+ + Benzoate
  Benzaldehyde:NAD+ oxidoreductase, rxn01032; EC 1.2.1.28, 1.2.1.29; dG'0 -8.2 +/- 0.4 kcal/mol (eQuilibrator)
9. NADPH + O2 + H+ + Benzoate => H2O + NADP + 4-Hydroxybenzoate
  benzoate,NADPH:oxygen oxidoreductase (4-hydroxylating), rxn00959; EC 1.14.13.12
10. H+ + 4-Hydroxybenzoate => CO2 + Phenol
  4-hydroxybenzoate carboxy-lyase (phenol-forming), rxn00921; EC 4.1.1.61
11. NADH + O2 + H+ + Phenol => H2O + NAD + Catechol
  phenol hydroxylase, rxn39979; EC 1.14.13.M20
12. O2 + Catechol => H+ + 2-Hydroxymuconic semialdehyde
  Catechol:oxygen 2,3-oxidoreductase (decyclizing), rxn00587; EC 1.13.11.2
13. H2O + 2-Hydroxymuconic semialdehyde => Formate + H+ + Oxopent-4-enoate
  2-hydroxymuconate-semialdehyde formylhydrolase, rxn01896; EC 3.7.1.9; dG'0 -9.5 +/- 0.5 kcal/mol (eQuilibrator)
14. H2O + Oxopent-4-enoate <=> 4-Hydroxy-2-oxovalerate
  R02601, rxn01893; EC 4.2.1.80; dG'0 -5.1 +/- 0.5 kcal/mol (eQuilibrator)
15. Pyruvate + Acetaldehyde <=> 4-Hydroxy-2-oxovalerate
  4-hydroxy-2-oxopentanoate pyruvate-lyase (acetaldehyde-forming), rxn00540; EC 4.1.3.39; dG'0 -2.4 +/- 0.5 kcal/mol (eQuilibrator)
16. NADH + H+ + Cyclohexanone <=> NAD + Hexalin
  cyclohexanol:NAD+ oxidoreductase, rxn01597; EC 1.1.1.245, 1.1.1.90; dG'0 -1.0 +/- 1.5 kcal/mol (openTECR)
17. NADPH + O2 + H+ + Cyclohexanone => H2O + NADP + 2-Oxepanone
  Cyclohexanone,NADPH:oxygen oxidoreductase (6-hydroxylating 1,2-lactonizing), rxn01598; EC 1.14.13.22
18. H2O + 2-Oxepanone => H+ + 6-Hydroxyhexanoate
  epsilon-Caprolactone lactonohydrolase, rxn02663; EC 3.1.1.-, 3.1.1.17
19. NADP + 6-Hydroxyhexanoate <=> NADPH + H+ + 6-Oxohexanoate
  6-Hydroxyhexanoate:NADP+ oxidoreductase, rxn03546; EC 1.1.1.2; dG'0 6.9 +/- 0.3 kcal/mol (eQuilibrator)
20. H2O + NADP + 6-Oxohexanoate => NADPH + 2 H+ + Adipate
  6-oxohexanoate:NADP oxidoreductase, rxn03455; EC 1.2.1.4, 1.2.1.63; dG'0 -9.0 +/- 0.4 kcal/mol (eQuilibrator)
21. ATP + CoA + Adipate <=> PPi + AMP + Adipyl-CoA
  R06944, rxn04753; EC 6.2.1.-; dG'0 -3.2 +/- 1.6 kcal/mol (dGPredictor)
22. NADPH + O2 + H+ + (E)-Cinnamate => H2O + NADP + 4-Coumarate
  trans-cinnamate,NADPH:oxygen oxidoreductase (4-hydroxylating), rxn01611; EC 1.14.13.11
23. 4-Coumarate => Caffeate
  p-coumarate 3-hydroxylase, rxn07617; EC 1.14.13.-
24. NADH + O2 + H+ + 4-Hydroxyphenylacetate => H2O + NAD + Homoprotocatechuate
  4-hydroxyphenylacetate,NADH:oxygen oxidoreductase (3-hydroxylating), rxn01945; EC 1.14.13.3, 1.14.14.9
25. O2 + Homoprotocatechuate => H+ + 5-Carboxymethyl-2-hydroxymuconic semialdehyde
  3,4-Dihydroxyphenylacetate:oxygen 2,3-oxidoreductase (decyclizing), rxn02366; EC 1.13.11.15
26. H2O + NAD + 5-Carboxymethyl-2-hydroxymuconic semialdehyde => NADH + 2 H+ + 5-Carboxymethyl-2-hydroxymuconate
  5-carboxymethyl-2-hydroxymuconic-semialdehyde:NAD+ oxidoreductase, rxn03055; EC 1.1.1.312, 1.2.1.45, 1.2.1.60; dG'0 -9.3 +/- 0.4 kcal/mol (eQuilibrator)
27. 5-Carboxymethyl-2-hydroxymuconate <=> 5-Carboxy-2-oxohept-3-enedioate
  5-Carboxymethyl-2-hydroxymuconate delta2,delta4-2-oxo,delta3-isomerase, rxn03040; EC 5.3.3.10; dG'0 -3.0 +/- 0.4 kcal/mol (eQuilibrator)
28. H+ + 5-Carboxy-2-oxohept-3-enedioate => CO2 + 2-Hydroxyhepta-2,4-dienedioate
  5-oxopent-3-ene-1,2,5-tricarboxylate carboxy-lyase, rxn03041; EC 4.1.1.68
29. 2-Oxohept-3-enedioate <=> 2-Hydroxyhepta-2,4-dienedioate
  R04134, rxn02885; EC 5.3.2.M1, 5.3.3.-; dG'0 3.9 +/- 0.2 kcal/mol (eQuilibrator)
30. H2O + NAD + Salicylaldehyde => NADH + 2 H+ + SALC
  salicylaldehyde:NAD+ oxidoreductase, rxn02107; EC 1.2.1.-, 1.2.1.65; dG'0 -8.5 +/- 0.4 kcal/mol (eQuilibrator)
31. NADH + O2 + 2 H+ + SALC => H2O + NAD + CO2 + Catechol
  salicylate,NADH:oxygen oxidoreductase (1-hydroxylating, decarboxylating), rxn00589; EC 1.14.13.1
32. O2 + Catechol => 2 H+ + cis,cis-Muconate
  Catechol:oxygen 1,2-oxidoreductase(decyclizing), rxn00588; EC 1.13.11.1
33. H+ + cis,cis-Muconate <=> (S)-5-Oxo-2,5-dihydrofuran-2-acetate
  2,5-Dihydro-5-oxofuran-2-acetate lyase (decyclizing), rxn15641; EC 5.5.1.1; dG'0 -1.9 +/- 0.8 kcal/mol (openTECR)
34. (S)-5-Oxo-2,5-dihydrofuran-2-acetate => H+ + 3-oxoadipate-enol-lactone
  (S)-5-oxo-2,5-dihydrofuran-2-acetate delta3-delat2-isomerase, rxn15642; EC 5.3.3.4
35. H2O + 3-oxoadipate-enol-lactone <=> 3-Oxoadipate
  4-carboxymethylbut-3-en-4-olide enol-lactonohydrolase, rxn02144; EC 3.1.1.24
36. NADH + O2 + H+ + Naphthalene => NAD + cis-1,2-Dihydronaphthalene-1,2-diol
  naphthalene,NADH:oxygen oxidoreductase (1,2-hydroxylating), rxn02125; EC 1.14.12.12
37. NAD + cis-1,2-Dihydronaphthalene-1,2-diol => NADH + H+ + 1,2-Naphthalenediol
  cis-1,2-dihydronaphthalene-1,2-diol:NAD+ 1,2-oxidoreductase, rxn02877; EC 1.3.1.29
38. O2 + 1,2-Naphthalenediol => H+ + 2-Hydroxychromene-2-carboxylate
  naphthalene-1,2-diol:oxygen oxidoreductase, rxn02878; EC 1.13.11.-, 1.13.11.56
39. 4-Carboxymuconolactone <=> H+ + 3-Carboxy-cis,cis-muconate
  2-Carboxy-2,5-dihydro-5-oxofuran-2-acetate lyase (decyclizing), rxn02369; EC 5.5.1.2
40. 4-Carboxymuconolactone => CO2 + 3-oxoadipate-enol-lactone
  4-Carboxymuconolactone carboxy-lyase, rxn02483; EC 4.1.1.44
41. NADH + O2 + H+ + Benzene => NAD + cis-Benzeneglycol
  benzene,NADH:oxygene 1,2-oxidoreductase, rxn02526; EC 1.14.12.3
42. NAD + cis-Benzeneglycol => NADH + H+ + Catechol
  cis-1,2-dihydrobenzene-1,2-diol:NAD+ oxidoreductase, rxn00583; EC 1.3.1.19
43. NADH + O2 + H+ + Phthalate => NAD + Phthalate-4,5-cis-dihydrodiol
  Phthalate,NADH:oxygen oxidoreductase (4,5-hydroxylating), rxn02593; EC 1.14.12.7
44. NAD + Phthalate-4,5-cis-dihydrodiol <=> NADH + H+ + 4,5-Dihydroxyphthalate
  cis-4,5-dihydroxycyclohexa-1(6),2-diene-1,2-dicarboxylate:NAD+ oxidoreductase, rxn03587; EC 1.3.1.64
45. O2 + 3,4-Dihydroxy-9,10-secoandrosta-1,3,5(10)-triene-9,17-dione => H+ + 3-Hydroxy-5,9,17-trioxo-4,5:9,10-disecoandrosta-1(10),2-dien-4-oate
  3,4-Dihydroxy-9,10-secoandrosta-1,3,5(10)-triene-9,17-dione:oxygen 4,5-oxidoreductase (decyclizing), rxn03152; EC 1.13.11.25
46. H2O + 3-Hydroxy-5,9,17-trioxo-4,5:9,10-disecoandrosta-1(10),2-dien-4-oate => H+ + 3-[(3aS,4S,7aS)-7a-Methyl-1,5-dioxo-octahydro-1H-inden-4-yl]propanoate + (2Z,4Z)-2-Hydroxyhexa-2,4-dienoate
  4,5:9,10-diseco-3-hydroxy-5,9,17-trioxoandrosta-1(10),2-diene-4-oate hydrolase ( (2Z,4Z)-2-hydroxyhexa-2,4-dienoate-forming), rxn16721; EC 3.7.1.17; dG'0 -12.6 +/- 0.6 kcal/mol (eQuilibrator)
47. NADH + O2 + H+ + Terephthalate => NAD + Terephthalate-1,2-cis-dihydrodiol
  benzene-1,4-dicarboxylate, NADH:oxygen oxidoreductase (1,2-hydroxylating), rxn03490; EC 1.14.12.15
48. NAD + Terephthalate-1,2-cis-dihydrodiol => NADH + CO2 + Protocatechuate
  (3S,4R)-3,4-dihydroxycyclohexa-1,5-diene-1,4-dicarboxylate:NAD+ oxidoreductase, rxn01194; EC 1.3.1.53
49. O2 + Protocatechuate => 2 H+ + 3-Carboxy-cis,cis-muconate
  Protocatechuate:oxygen 3,4-oxidoreductase (decyclizing), rxn01192; EC 1.13.11.3
50. NADH + H+ + 2,3-Dihydroxy DDT => NAD + cis-2,3-Dihydrodiol DDT
  R05395, rxn03567; EC 1.3.1.-
51. NADPH + H+ + 2,3-Dihydroxy DDT => NADP + cis-2,3-Dihydrodiol DDT
  R05396, rxn03568; EC 1.3.1.-
52. NADH + O2 + H+ + 4-Chlorobiphenyl => NAD + cis-2,3-Dihydro-2,3-dihydroxy-4'-chlorobiphenyl
  biphenyl,NADH:oxygen oxidoreductase (2,3-hydroxylating), rxn03573; EC 1.14.12.18
53. NAD + cis-2,3-Dihydro-2,3-dihydroxy-4'-chlorobiphenyl => NADH + H+ + 2,3-Dihydroxy-4'-chlorobiphenyl
  cis-2,3-dihydro-2,3-dihydroxy-4'-chlorobiphenyl:NAD+ oxidoreductase, rxn03556; EC 1.3.1.56
54. O2 + 2,3-Dihydroxy-4'-chlorobiphenyl => H+ + 2-Hydroxy-6-oxo-6-(4'-chlorophenyl)-hexa-2,4-dienoate
  2,3-Dihydroxy-4'-chlorobiphenyl:oxygen 1,2-oxidoreductase (decyclizing), rxn03559; EC 1.13.11.39
55. H2O + 2-Hydroxy-6-oxo-6-(4'-chlorophenyl)-hexa-2,4-dienoate => H+ + Oxopent-4-enoate + 4-Chlorobenzoate
  2-Hydroxy-6-oxo-6-(4'-chlorophenyl)-hexa-2,4-dienoate benzoylhydrolase, rxn03660; EC 3.7.1.8
56. NADPH + O2 + H+ + 4-Chlorobiphenyl => NADP + cis-2,3-Dihydro-2,3-dihydroxy-4'-chlorobiphenyl
  R05262, rxn03574; EC 1.14.12.18
57. NADH + O2 + H+ + Biphenyl => NAD + cis-2,3-Dihydro-2,3-dihydroxybiphenyl
  biphenyl,NADH2:oxygen oxidoreductase (2,3-hydroxylating), rxn03575; EC 1.14.12.18
58. NAD + cis-2,3-Dihydro-2,3-dihydroxybiphenyl => NADH + H+ + 3-Phenylcatechol
  cis-3-phenylcyclohexa-3,5-diene-1,2-diol:NAD+ oxidoreductase, rxn03554; EC 1.3.1.56
59. O2 + 3-Phenylcatechol => H+ + 2,6-Dioxo-6-phenylhexa-3-enoate
  Biphenyl-2,3-diol:oxygen 1,2-oxidoreductase (decyclizing), rxn02478; EC 1.13.11.39
60. H2O + 2,6-Dioxo-6-phenylhexa-3-enoate => H+ + Benzoate + Oxopent-4-enoate
  2,6-dioxo-6-phenylhexa-3-enoate benzoylhydrolase, rxn01898; EC 3.7.1.8; dG'0 -8.5 +/- 0.5 kcal/mol (eQuilibrator)
61. Benzoate => 3-Hydroxybenzoate
  R01427, rxn01040
62. NADPH + O2 + H+ + 3-Hydroxybenzoate => H2O + NADP + Protocatechuate
  3-hydroxybenzoate,NADPH:oxygen oxidoreductase (4-hydroxylating), rxn01189; EC 1.14.13.23
63. NADPH + O2 + H+ + Biphenyl => NADP + cis-2,3-Dihydro-2,3-dihydroxybiphenyl
  biphenyl,NADH:oxygen oxidoreductase (2,3-hydroxylating), rxn03576; EC 1.14.12.18
64. NADH + O2 + H+ + p-Cymene => H2O + NAD + p-Cumic alcohol
  R05266, rxn03578; EC 1.14.13.-
65. NAD + p-Cumic alcohol <=> NADH + H+ + Cuminaldehyde
  p-cumic alcohol:NAD+ oxidoreductase, rxn03547; EC 1.1.1.90, 1.1.1.M33; dG'0 6.9 +/- 0.3 kcal/mol (eQuilibrator)
66. H2O + NAD + Cuminaldehyde => NADH + 2 H+ + p-Cumate
  p-cumic aldehyde:NAD+ oxidoreductase, rxn03550; EC 1.2.1.29; dG'0 -8.6 +/- 0.4 kcal/mol (eQuilibrator)
67. NADH + O2 + H+ + p-Cumate => NAD + cis-2,3-Dihydroxy-2,3-dihydro-p-cumate
  R05247, rxn03561; EC 1.13.11.-, 1.14.12.-, 1.14.12.25
68. NAD + cis-2,3-Dihydroxy-2,3-dihydro-p-cumate <=> NADH + H+ + 2,3-Dihydroxy-p-cumate
  cis-2,3-dihydroxy-2,3-dihydro-p-cumate:NAD+ oxidoreductase, rxn03555; EC 1.3.1.58
69. O2 + 2,3-Dihydroxy-p-cumate => H+ + 2-Hydroxy-3-carboxy-6-oxo-7-methylocta-2,4-dienoate
  R05248, rxn03562; EC 1.13.11.-
70. H+ + 2-Hydroxy-3-carboxy-6-oxo-7-methylocta-2,4-dienoate => CO2 + 2-Hydroxy-6-oxo-7-methylocta-2,4-dienoate
  2-Hydroxy-3-carboxy-6-oxo-7-methylocta-2,4-dienoate carboxy-lyase, rxn03678; EC 4.1.1.-
71. H2O + 2-Hydroxy-6-oxo-7-methylocta-2,4-dienoate => H+ + Oxopent-4-enoate + Isobutyrate
  2-Hydroxy-6-oxo-7-methylocta-2,4-dienoate acylhydrolase, rxn03665; EC 3.7.1.-; dG'0 -12.3 +/- 0.6 kcal/mol (eQuilibrator)
72. NADH + O2 + H+ + Tosylate => H2O + NAD + 4-Sulfobenzyl alcohol
  R05281, rxn03593; EC 1.14.13.-, 1.14.99.-
73. NAD + 4-Sulfobenzyl alcohol <=> NADH + H+ + 4-Sulfobenzaldehyde
  4-(hydroxymethyl)benzenesulfonate:NAD+ oxidoreductase, rxn03583; EC 1.1.1.257; dG'0 6.9 +/- 0.3 kcal/mol (eQuilibrator)
74. H2O + NAD + 4-Sulfobenzaldehyde => NADH + 2 H+ + 4-Sulfobenzoate
  4-formylbenzenesulfonate:NAD+ oxidoreductase, rxn03584; EC 1.2.1.62; dG'0 -8.9 +/- 0.4 kcal/mol (eQuilibrator)
75. NADH + O2 + H+ + p-Xylene => H2O + NAD + 4-Tolylcarbinol
  R05288, rxn03600; EC 1.14.15.-
76. NAD + 4-Tolylcarbinol <=> NADH + H+ + p-Tolualdehyde
  4-Methylbenzyl alcohol:NAD+ oxidoreductase, rxn03594; EC 1.1.1.90; dG'0 6.9 +/- 0.3 kcal/mol (eQuilibrator)
77. H2O + NADP + p-Tolualdehyde => NADPH + 2 H+ + Toluate
  p-Methylbenzaldehyde:NADP+ oxidoreductase, rxn03601; EC 1.2.1.28, 1.2.1.7; dG'0 -8.6 +/- 0.4 kcal/mol (eQuilibrator)
78. NADH + O2 + H+ + Toluate => NAD + 4-Methylcyclohexa-3,5-diene-1,2-cis-diol-1-carboxylic acid
  R05290, rxn03602; EC 1.14.12.-
79. NAD + 4-Methylcyclohexa-3,5-diene-1,2-cis-diol-1-carboxylic acid => NADH + CO2 + 4-Methylcatechol
  cis-1,2-Dihydroxy-4-methylcyclohexa-3,5-diene-1-carboxylate:NAD+ oxidoreductase (decarboxylating), rxn03604; EC 1.3.1.67
80. O2 + 4-Methylcatechol => H+ + 2-Hydroxy-5-methyl-cis,cis-muconic semialdehyde
  4-Methylcatechol:oxygen 2,3-oxidoreductase(decyclizing), rxn03607; EC 1.13.11.2
81. H2O + NAD + 2-Hydroxy-5-methyl-cis,cis-muconic semialdehyde => NADH + 2 H+ + 2-Hydroxy-5-methyl-cis,cis-muconate
  2-hydroxy-5-methyl-cis,cis-muconic semialdehyde:NAD+ 6-oxidoreductase, rxn03654; EC 1.2.1.32; dG'0 -8.9 +/- 0.4 kcal/mol (eQuilibrator)
82. 2-Hydroxy-5-methyl-cis,cis-muconate <=> 2-Oxo-5-methyl-cis-muconate
  2-Hydroxy-5-methyl-cis,cis-muconate 2-Oxo-5-methyl-cis-muconate isomerase, rxn03690; EC 5.3.2.-; dG'0 -3.0 +/- 0.4 kcal/mol (eQuilibrator)
83. H+ + 2-Oxo-5-methyl-cis-muconate => CO2 + 2-Hydroxy-cis-hex-2,4-dienoate
  2-Oxo-5-methyl-cis-muconate carboxy-lyase, rxn03675; EC 4.1.1.77
84. H2O + 2-Hydroxy-cis-hex-2,4-dienoate <=> 4-Hydroxy-2-oxohexanoate
  4-Hydroxy-2-oxohexanoate hydro-lyase, rxn04095; EC 4.2.1.80; dG'0 -4.4 +/- 0.5 kcal/mol (eQuilibrator)
85. Pyruvate + Propanal <=> 4-Hydroxy-2-oxohexanoate
  R05298, rxn03610; EC 4.1.3.-, 4.1.3.39, 4.1.3.43; dG'0 -2.7 +/- 0.3 kcal/mol (eQuilibrator)
86. NADH + H+ + 3,6-Dichlorocatechol => NAD + 3,6-Dichloro-cis-1,2-dihydroxycyclohexa-3,5-diene
  R05397, rxn03698; EC 1.3.1.-
87. NADH + O2 + H+ + Carbazole => NAD + 2'-Aminobiphenyl-2,3-diol
  9H-carbazole,NADH:oxygen oxidoreductase (2,3-hydroxylating), rxn03714; EC 1.14.12.22
88. O2 + 2'-Aminobiphenyl-2,3-diol => H+ + 2-Hydroxy-6-oxo-(2'-aminophenyl)-hexa-2,4-dienoate
  R05415, rxn03715; EC 1.13.11.-, 1.13.11.39
89. H2O + 2-Hydroxy-6-oxo-(2'-aminophenyl)-hexa-2,4-dienoate => H+ + Anthranilate + Oxopent-4-enoate
  2-hydroxy-6-oxo-(2'-aminophenyl)-hexa-2,4-dienoate benzoylhydrolase, rxn03666; EC 3.7.1.-, 3.7.1.13; dG'0 -12.3 +/- 0.6 kcal/mol (eQuilibrator)
90. NADH + O2 + H+ + Styrene => NAD + Styrene cis-glycol
  R05417, rxn03717; EC 1.14.12.-
91. NAD + Styrene cis-glycol => NADH + H+ + 3-Vinylcatechol
  R05354, rxn03655; EC 1.3.1.19
92. O2 + 3-Vinylcatechol => H+ + 2-Hydroxy-6-oxoocta-2,4,7-trienoate
  R05404, rxn03704; EC 1.13.11.2
93. H2O + 2-Hydroxy-6-oxoocta-2,4,7-trienoate => H+ + Acrylate + Oxopent-4-enoate
  2-hydroxy-6-oxoocta-2,4,7-trienoate formylhydrolase, rxn03663; EC 3.7.1.9; dG'0 -12.3 +/- 0.6 kcal/mol (eQuilibrator)
94. O2 + 2-Oxoglutarate + 2,4-D => CO2 + Succinate + Glyoxalate + 2,4-Dichlorophenol
  2,4-dichlorophenoxyacetate alpha-ketoglutarate dioxygenase, rxn03719; EC 1.14.11.-
95. NADPH + O2 + H+ + 2,4-Dichlorophenol => H2O + NADP + 3,5-Dichlorocatechol
  2,4-dichlorophenol,NADPH:oxygen oxidoreductase(6-hydroxylating), rxn02807; EC 1.14.13.20
96. NADH + O2 + H+ + p-Dichlorobenzene => NAD + 3,6-Dichloro-cis-1,2-dihydroxycyclohexa-3,5-diene
  R05429, rxn03729; EC 1.14.12.-
97. NADH + O2 + H+ + Dibenzofuran => NAD + 2,2',3-Trihydroxybiphenyl
  R05434, rxn03734; EC 1.14.12.-
98. O2 + 2,2',3-Trihydroxybiphenyl => H+ + 2-Hydroxy-6-oxo-6-(2-hydroxyphenyl)-hexa-2,4-dienoate
  R05411, rxn03711; EC 1.13.11.-
99. H2O + 2-Hydroxy-6-oxo-6-(2-hydroxyphenyl)-hexa-2,4-dienoate => H+ + Oxopent-4-enoate + SALC
  2-hydroxy-6-oxo-6-(2-hydroxyphenyl)-hexa-2,4-dienoate benzoylhydrolase, rxn03661; EC 3.7.1.8; dG'0 -12.2 +/- 0.6 kcal/mol (eQuilibrator)
100. NADH + O2 + H+ + Dibenzo-p-dioxin => NAD + 2,2',3-Trihydroxydiphenylether
  R05439, rxn03739; EC 1.14.12.-
101. O2 + 2,2',3-Trihydroxydiphenylether => H+ + 2-Hydroxy-6-oxo-6-(2-hydroxyphenoxy)-hexa-2,4-dienoate
  R05413, rxn03713; EC 1.13.11.-
102. H2O + 2-Hydroxy-6-oxo-6-(2-hydroxyphenoxy)-hexa-2,4-dienoate => H+ + Catechol + 2-Hydroxymuconate
  2-hydroxy-6-oxo-6-(2-hydroxyphenoxy)-hexa-2,4-dienoate benzoylhydrolase, rxn03662; EC 3.7.1.-, 3.7.1.8; dG'0 -12.2 +/- 0.8 kcal/mol (eQuilibrator)
103. 2-Hydroxymuconate <=> 4-Oxalocrotonate
  R03966, rxn02788; EC 5.3.2.-, 5.3.2.6; dG'0 -3.9 +/- 0.2 kcal/mol (eQuilibrator)
104. H+ + 4-Oxalocrotonate => CO2 + Oxopent-4-enoate
  4-Oxalocrotonate carboxy-lyase, rxn01894; EC 4.1.1.77
105. NADH + O2 + H+ + Ethylenzene => NAD + cis-1,2-Dihydro-3-ethylcatechol
  R05440, rxn03740; EC 1.14.12.-
106. NAD + cis-1,2-Dihydro-3-ethylcatechol => NADH + H+ + 3-Ethylcatechol
  cis-1,2-Dihydro-3-ethylcatechol:NAD+ oxidoreductase, rxn03624; EC 1.3.1.66
107. O2 + 3-Ethylcatechol => H+ + 2-Hydroxy-6-oxo-octa-2,4-dienoate
  R05416, rxn03716; EC 1.13.11.-
108. H2O + 2-Hydroxy-6-oxo-octa-2,4-dienoate => H+ + Propionate + Oxopent-4-enoate
  2-Hydroxy-6-oxo-octa-2,4-dienoate acylhydrolase, rxn03667; EC 3.7.1.-; dG'0 -14.8 +/- 0.7 kcal/mol (eQuilibrator)
109. NADH + O2 + H+ + o-Xylene => H2O + NAD + 2-Methylbenzyl alcohol
  R05442, rxn03742; EC 1.14.15.-
110. NAD + 2-Methylbenzyl alcohol <=> NADH + H+ + o-Tolualdehyde
  R05348, rxn03650; EC 1.1.1.90; dG'0 6.9 +/- 0.3 kcal/mol (eQuilibrator)
111. H2O + NADP + o-Tolualdehyde => NADPH + 2 H+ + o-Toluate
  R05663, rxn03934; EC 1.2.1.28, 1.2.1.7; dG'0 -8.6 +/- 0.4 kcal/mol (eQuilibrator)
112. NADH + O2 + H+ + o-Toluate => NAD + 1,2-Dihydroxy-6-methylcyclohexa-3,5-dienecarboxylate
  R05428, rxn03728; EC 1.14.12.-
113. NAD + 1,2-Dihydroxy-6-methylcyclohexa-3,5-dienecarboxylate => NADH + CO2 + 3-Methylcatechol
  1,2-Dihydroxy-6-methylcyclohexa-3,5-dienecarboxylate:NAD+ oxidoreductase (decarboxylating), rxn03625; EC 1.3.1.68
114. O2 + 3-Methylcatechol => H+ + 2-Hydroxy-6-oxo-hept-2,4-dienoate
  3-Methylcatechol:oxygen 2,3-oxidoreductase(decyclizing), rxn02861; EC 1.13.11.2
115. H2O + 2-Hydroxy-6-oxo-hept-2,4-dienoate => Acetate + H+ + Oxopent-4-enoate
  R05138, rxn03486; EC 3.7.1.-; dG'0 -13.9 +/- 0.5 kcal/mol (eQuilibrator)
116. NADH + O2 + H+ + m-Xylene => H2O + NAD + 3-methylbenzylalcohol
  R05443, rxn03743; EC 1.14.15.-
117. NAD + 3-methylbenzylalcohol <=> NADH + H+ + m-Tolualdehyde
  R05347, rxn03649; EC 1.1.1.90; dG'0 6.9 +/- 0.3 kcal/mol (eQuilibrator)
118. H2O + NADP + m-Tolualdehyde => NADPH + 2 H+ + m-toluate
  R05664, rxn03935; EC 1.2.1.28, 1.2.1.7; dG'0 -8.6 +/- 0.4 kcal/mol (eQuilibrator)
119. NADH + O2 + H+ + m-toluate => NAD + 1,2-Dihydroxy-3-methylcyclohexa-3,5-dienecarboxylate
  R05665, rxn03936; EC 1.14.12.-
120. NAD + 1,2-Dihydroxy-3-methylcyclohexa-3,5-dienecarboxylate => NADH + CO2 + 3-Methylcatechol
  1,6-dihydroxy-5-methylcyclohexa-2,4-dienecarboxylate:NAD+ oxidoreductase (decarboxylating), rxn03620; EC 1.3.1.-
121. NADH + O2 + 2 H+ + 2,6-Dichlorophenol => H2O + NAD + 2,6-Dichlorohydroquinone
  R05448, rxn03748; EC 1.14.13.-
122. H2O + O2 + 2,6-Dichlorohydroquinone => 3 H+ + Cl- + 2-Chloromaleylacetate
  R05408, rxn03708; EC 1.13.11.-
123. NADH + 2-Chloromaleylacetate <=> NAD + Cl- + Maleylacetate
  R05355, rxn06904; EC 1.3.1.32
124. NADH + 2-Bromomaleylacetate <=> NAD + HBr + Maleylacetate
  2-maleylacetate:NAD+ oxidoreductase, rxn07595; EC 1.3.1.32
125. O2 + 2 H+ + DDT => cis-2,3-Dihydrodiol DDT
  R05492, rxn03785; EC 1.14.99.-
126. O2 + 2 4-CPA => 2 Glyoxalate + 2 p-Chlorophenol
  R05493, rxn03786; EC 1.14.11.-
127. NADPH + O2 + H+ + p-Chlorophenol => H2O + NADP + 4-Chlorocatechol
  4-chlorophenol,NADPH:oxygen oxidoreductase (6-hydroxylating), rxn03741; EC 1.14.13.-, 1.14.13.20, 1.14.13.7
128. NAD + 2-Hydroxycyclohexane-1-carboxyl-CoA <=> NADH + H+ + 2-Oxocyclohexane-1-carbonyl-CoA
  R05582, rxn03864; EC 1.1.1.-; dG'0 2.2 +/- 0.4 kcal/mol (eQuilibrator)

These steps belong to the KEGG pathway Degradation of aromatic compounds. (part 1 of 2)